A compound

## Properties
Formula: C20H35NO14
Exact mass: 513.2058
Mol weight: 513.49

## Reactions
Validamycin A + 2-Oxoglutarate + Oxygen <=> this compound + Succinate + CO2 (R11340, EC 1.14.11.52)

## Pathways
Acarbose and validamycin biosynthesis (map00525)
Biosynthesis of secondary metabolites (map01110)

## Classification
Secondary metabolites in pathway maps [br08011.html] > Biosynthetic pathways and modules of secondary metabolites

This compound is Validamycin B.
KEGG compound C21293

## Cross-references
PubChem: 318172273
